# BP-CCL3
Type: peptide

Targets:
1. CCR1 [CCR1] (agonist, full agonist; pKi 8.8; human; PMID 11170631)
2. CCR5 [CCR5] (agonist, full agonist; pKi 7.7; human; PMID 11170631)